Possible Homo sapiens genes, matched automatically to the figure's text: ADCY5, ADCY7, ADCY3, ADCY9, ADCY2, ADCY6, ADCY8, ADCY1, IKBKB, MAPK1, MAPK3, ADCY4, TLR2, ADCY10, IKBKG, NFKB1, CHUK

Caption: NaB inhibited HDAC activity and improved AMP expression, even following challenge with the TLR2 ligand peptidoglycan. The mechanism: NaB leads to IκB α degradation, a reduction of p50 transcription and an increase in p65 phosphorylation, subsequently activating the NF-κB pathway and leading to enhanced AMP transcription via TLR2. The MAPK pathway also plays a role in the regulation of AMPs by NaB. NaB reversed the down-regulation of AMPs induced by the TLR2 ligand peptidoglycan by inhibiting the levels of p65 and decreasing p50 transcription and even IκB α degradation, which are key factors in the NF-κB pathway. Finally, overexpression of pBD3 protein regulated the expression of other cytokines in porcine kidney cells.
Paper: Sodium butyrate improves porcine host defense peptide expression and relieves the inflammatory response upon toll-like receptor 2 activation and histone deacetylase inhibition in porcine kidney cells. Xiujing Dou, et al. Oncotarget. 2017 Apr 18;8(16):26532-26551. PMC5432277, F11
Pathway figure: Sodium butyrate improves porcine host defense peptide expression and relieves the inflammatory response upon toll-like receptor 2 activation and histone deacetylase inhibition in porcine kidney cells
